Possible Homo sapiens genes, matched automatically to the figure's text: HK2, FBP2, FABP4, CYP24A1, DHCR24, COL3A1, COL1A1, NSDHL, COL1A2, COL5A1

Caption: SFR changed substrate metabolism in ruminal epithelium. a KEGG pathway enrichment analysis of DEGs. b DEGs related to collagen synthesis. c DEGs related to fructose and mannose metabolism. d DEGs related to lipid metabolism. Light red, upregulated; light green, downregulated
Paper: Disruption of ruminal homeostasis by malnutrition involved in systemic ruminal microbiota-host interactions in a pregnant sheep model. Yanfeng Xue, et al. Microbiome. 2020;8:138. PMC7517653, F6
Pathway figure: SFR changed substrate metabolism in ruminal epithelium
